Slc7a15 (MGI:MGI:3045351)
GO-CAM causal activity model. Organism: Mus musculus.

Annotated activities:
- Slc7a15 has amino acid transmembrane transporter activity [direct assay: PMID 15757906]
- Slc7a15 acts causally upstream of or within amino acid transport [direct assay: PMID 15757906]
- Slc7a15 has protein binding [physical interaction: PMID 15757906]
- Slc7a15 has protein binding; input Slc3a1 [physical interaction: PMID 15757906]
Other statements:
- Slc7a15 (part of protein-containing complex) [direct assay: PMID 15757906]